Ligand: JMV641
Type: peptide

Targets:
BB1 receptor [Nmbr] (antagonist; pIC50 5.8; rat; PMID 11463790)
BB2 receptor [Grpr] (antagonist, selective; pIC50 9.3; mouse; PMID 11463790)